proto-zwittermicin A (cpd34800) in ModelSEED biochemistry

formula C19H36N8O11R, charge 1; SMILES *CC(=O)N[C@@H](CC(N)=O)C(=O)N[C@H](CO)[C@@H](O)C[C@H](O)[C@H]([NH3+])[C@H](O)[C@@H](O)C(=O)N[C@@H](CNC(N)=O)C(N)=O

MetaCyc CPD-18258

Formed in:
- NADPH + O2 + L-Methionine + L-Leucine + proto-zwittermicin A-L-alaninyl-[PKS] <=> 2 H2O + NADP + Polyketide-ACP-Proteins + proto-zwittermicin A + pyruvoyl-L-leucyl-L-methionine (rxn47275)
Consumed in:
- H2O + proto-zwittermicin A <=> Zwittermicin A + CPD-18252 (rxn40739)